FBXW5 (F-box and WD repeat domain containing 5)
Signalling relations curated in SPIKE. Organism: Homo sapiens.

Interacts with: KRTAP4-12 (IP) [PMID 16189514, 16713569]; CUL1 [PMID 14603323]; MDFI (IP) [PMID 16189514, 16713569]; SKP1 (Y2H) [PMID 17145710]; MAP3K7 [PMID 17244613]